Type: protein
Organism: Homo sapiens

Curated causal relations that act on it:
- CDON (Cell adhesion molecule-related/down-regulated by oncogenes) up-regulates the activity of [this protein] by binding.
  Evidence (PMID 18678706; Homo sapiens): Bnip-2 and jlp are brought together through mutual interaction with cdo. the cdo-bnip-2 interaction stimulates cdc42 activity, which in turn promotes p38alpha/beta activity and cell differentiation.

Regulated entity: BNIP2
Identifier: Q12982
Protein name: BCL2/adenovirus E1B 19 kDa protein-interacting protein 2